tekt1 (ZFIN:ZDB-GENE-041114-99)
Organism: Danio rerio
Type: Gene Ontology causal activity model

Annotated activities:
- tekt1 has no recorded molecular function [GO_REF:0000015]
- tekt1 acts causally upstream of or within cilium assembly [PMID 29121203]